hsa-miR-4284
Homo sapiens, miRTarBase

Content: experimentally tested microRNA to target interactions; genes are those of the organism named

Repressed targets with strong evidence (1):
- CXCL5 (C-X-C motif chemokine ligand 5): Luciferase reporter assay, qRT-PCR; PMID 25738378

Weak evidence from CLASH, PMID 23622248 (1):
TRAF4

Weak evidence from HITS-CLIP, PMID 19536157 (16):
ACOX1 CASP10 CCDC59 CPT1A ESCO1 FSCN1 IL12B LIPG LRRC10 MLXIP NT5C1A PCDHA6 PCLAF RBM48 SKIDA1 SLC35F6

Weak evidence from HITS-CLIP, PMID 23313552 (22):
- SIT1 (signaling threshold regulating transmembrane adaptor 1)
- OTUD7B (OTU deubiquitinase 7B)
- FNDC3B (fibronectin type III domain containing 3B)
- STK4 (serine/threonine kinase 4)
- EPG5 (ectopic P-granules 5 autophagy tethering factor)
- GOLGA3 (golgin A3)
- IL6R (interleukin 6 receptor)
- APOL1 (apolipoprotein L1)
- PLGLB2 (plasminogen like B2)
- ZNF286B (zinc finger protein 286B (pseudogene))
- NUDT7 (nudix hydrolase 7)
- PLGLB1 (plasminogen like B1)
- SLC35E1 (solute carrier family 35 member E1)
- H2BC11 (H2B clustered histone 11)
- DBR1 (debranching RNA lariats 1)
- NCKAP1 (NCK associated protein 1)
- ZNF17 (zinc finger protein 17)
- COX6B1 (cytochrome c oxidase subunit 6B1)
- ADAM17 (ADAM metallopeptidase domain 17)
- PRKCA (protein kinase C alpha)
- QPCTL (glutaminyl-peptide cyclotransferase like)
- TMEM70 (transmembrane protein 70)

Weak evidence from HITS-CLIP, PMID 23706177 (1):
GSTO2

Weak evidence from HITS-CLIP, PMID 23824327 (525):
AAK1, ABCB5, ABHD2, ACAA2, ACP6, ACSL6, AEN, AFG2A, AGO3, AHR, AKAP5, AKIP1, AKR1D1, ALDH6A1, ALDOA, ANAPC16, ANKRD9, APAF1, APOBEC3F, APOL2, APOOL, APPL1, APTX, ARHGAP29, ARHGEF39,
ARL10, ARL17B, ARSK, ASB6, ATAD3C, ATL3, ATP1B4, ATP6V0A2, ATP6V0E1, ATP6V1A, AVL9, BAZ2B, BLTP3B, BMP7, BRMS1L, BZW1, C17orf75, C1QTNF6, C3, C6orf132, C8orf17, CAPZA2, CAVIN4, CBY3, CCDC122,
CCL16, CCS, CDC14B, CDC73, CDH7, CDK4, CDKAL1, CDKN3, CEP57L1, CFAP300, CIAO1, CINP, CISD2, CLEC7A, CNNM3, COA8, COL8A1, COMMD9, COX20, COXFA4P1, CPE, CPSF2, CRCP, CRIPT, CRY2,
CSTF1, CYCS, CYP20A1, CYP51A1, DARS1, DBF4, DCAF7, DDX19B, DENND5B, DENND6B, DIS3L, DNA2, DNAAF10, DNAJB13, DNAJC10, DNAJC22, DNAJC3, DNPEP, DRAXIN, DSG3, DSN1, DTD2, DUSP19, EDARADD, EHD2,
EIF1AD, EIF2S3, ELP2, EMC2, EMC3, EMC7, EMP2, ENSA, EPB41, ERAP2, ERGIC1, ERO1A, ESF1, ESYT2, EXOSC10, EXOSC2, FAABTP, FAM120AOS, FAM153B, FAM177A1, FAM217B, FAM241A, FANCF, FBXO36, FGFR1,
FGFR1OP2, FMC1-LUC7L2, FOSL2, FOXK1, FXN, G6PC1, GATA6, GGA2, GGCX, GINM1, GJD3, GK5, GLYAT, GMEB1, GMPS, GNB4, GPAT4, GPC4, GPR82, GREB1, GRK4, GRWD1, GSDMA, GSTM3, GTF3C6,
H2AC12, HACD4, HECTD3, HEXA, HEYL, HINFP, HINT1, HM13, HMGB1, HOOK3, HPSE, HSD17B12, HUS1, IER5, IFT54, IGF1, IGF2R, IGSF6, IKZF3, IL10RB, IMP4, INAVA, ING1, INMT, IRAK3,
ITGB3, ITPRIPL1, JPH2, KCMF1, KCNE4, KCNJ6, KCNK2, KCNK5, KDM5A, KIAA1210, KIAA1614, KIF18B, KIF1C, KIF3A, KLHL7, KLLN, KRABD2, LAX1, LDHA, LDLR, LEPROTL1, LIAS, LINC00598, LINC00632, LINC02902,
LLGL1, LRCH3, LRIG2, LRRC8B, LRRTM2, LUC7L2, LYRM4, MACF1, MALL, MAP7, MAPKAPK5, MAVS, MBOAT1, MCM4, MCM9, MDM4, MED16, MED17, MED28, MED7, MELK, MESD, METTL14, MICOS10, MOB1A,
MOB3A, MOCS3, MPIG6B, MRO, MRPL36, MSANTD4, MTHFD1L, MTMR10, MYH9, MYO1F, MYOZ3, MYPN, NARS1, NAV1, NDRG1, NDUFA7, NECAB3, NEGR1, NETO2, NFE2L1, NFX1, NICN1, NIPA1, NIPAL1, NKAP,
NOL9, NPTXR, NQO2, NTPCR, NUDCD2, NUP43, NWD1, NXPE2, OGFOD1, OLR1, OR7D2, ORC6, OSBPL2, OSMR, OXA1L, PACS1, PACS2, PAFAH1B2, PAK4, PAPOLA, PARP2, PCDHB11, PCDHB2, PCNP, PCYOX1,
PDE11A, PDE12, PDE4C, PDE6B, PDE7A, PDF, PDLIM3, PDLIM5, PDPK1, PEAK3, PEX2, PEX5L, PGBD5, PHF7, PHKG2, PI4K2B, PIGR, PLA2G4A, PLEKHA2, PLEKHH1, PLEKHM3, PLEKHS1, PMPCA, PNPT1, POC1A,
POLA2, POLR1B, POLR2D, POLR3D, POPDC1, POPDC2, POU2F3, PPM1D, PPTC7, PRECSIT, PRICKLE1, PROSER2, PRPF4, PRPF6, PRR11, PRRG4, PSMD1, PTAFR, PTCD3, PTDSS2, PTGIS, QRSL1, R3HDM2, RAB10, RAB11FIP1,
RAB27A, RAB40B, RAB9A, RABAC1, RAD54L2, RAET1E, RAP2B, RASSF9, RBBP4, RBBP9, RBL1, RBM22, RBM3, RBMS2, RDH10, REPS2, RFTN2, RHOF, RIF1, RILPL1, RMDN1, RNF11, RNF222, RNF24, RPL34,
RPL37A, RRP36, RSBN1L, RSPH3, SACK1D, SACK1F, SAMD5, SCD5, SCO1, SCUBE3, SELPLG, SEMA3E, SERPING1, SF3B1, SF3B3, SFT2D2, SGPL1, SGPP2, SGTB, SH3BP2, SH3D19, SHISA2, SHOC2, SHROOM3, SIK2,
SLC16A13, SLC19A3, SLC1A2, SLC1A5, SLC25A34, SLC25A51, SLC33A1, SLC35E2A, SLC35E2B, SLC43A2, SLC71A3P, SLC9A7, SLU7, SMG1, SMTNL2, SMYD4, SNAP29, SNRPD1, SNRPD3, SNTN, SNX1, SORD, SP110, SPINDOC, SPPL2A,
SPRING1, SPTLC3, SRARP, SRP19, SRRD, SS18, SSR1, SSR3, ST3GAL2, STIL, STRN3, STX4, STXBP2, SUGT1, SVIP, SVOP, SYNRG, TAB1, TAF1, TAF8, TBCCD1, TCF23, TECPR1, TEP1, TESMIN,
TFDP2, THEM4, TIAL1, TIMM29, TIMM8A, TIPE1, TLN1, TMEM105, TMEM192, TMEM216, TMEM236, TMEM239, TMIGD2, TNFRSF13B, TNFSF15, TOR1AIP2, TPCN2, TRAF3IP2, TRIM72, TRMT10B, TRPM6, TRPM7, TRUB2, TSC22D2, TSPAN14,
TSPAN6, TTC9C, TUBD1, TWSG1, TXNDC16, UBE2D4, UGGT1, ULBP3, ULK2, USP49, VCPIP1, VEZT, VPS8, VSIG1, VSIG2, VSTM4, WDR17, WDR31, WDR55, WIZ, WWTR1, XIAP, XPNPEP3, XRCC2, YES1,
YIPF5, YME1L1, YTHDC1, YWHAZ, ZBTB16, ZBTB3, ZBTB8B, ZC3H12B, ZDHHC20, ZFP30, ZFP82, ZFYVE9, ZKSCAN1, ZKSCAN3, ZMAT2, ZNF101, ZNF107, ZNF124, ZNF207, ZNF260, ZNF281, ZNF284, ZNF333, ZNF384, ZNF417,
ZNF419, ZNF430, ZNF439, ZNF451, ZNF485, ZNF487, ZNF490, ZNF556, ZNF561, ZNF566, ZNF581, ZNF621, ZNF623, ZNF652, ZNF655, ZNF682, ZNF708, ZNF730, ZNF783, ZNF786, ZNF841, ZNF85, ZNF878, ZSCAN22, ZSCAN29

Weak evidence from HITS-CLIP, PMID 24906430 (7):
BTN3A2 CRISPLD2 IDS LIMS1 PHLDA3 RHBDL2 SNX22

Weak evidence from HITS-CLIP, PMID 27418678 (7):
- RNF149 (ring finger protein 149)
- CCDC69 (coiled-coil domain containing 69)
- ZC3H15 (zinc finger CCCH-type containing 15)
- PXMP4 (peroxisomal membrane protein 4)
- FPR1 (formyl peptide receptor 1)
- KCNJ5 (potassium inwardly rectifying channel subfamily J member 5)
- WASF2 (WASP family member 2)

Weak evidence from HITS-CLIP, PMID 28735896 (2):
- DARS2 (aspartyl-tRNA synthetase 2, mitochondrial)
- RASSF4 (Ras association domain family member 4)

Weak evidence from PAR-CLIP, PMID 20371350 (3):
- LSM14A (LSM14A mRNA processing body assembly factor)
- MACC1 (MET transcriptional regulator MACC1)
- SCML2 (Scm polycomb group protein like 2)

Weak evidence from PAR-CLIP, PMID 21572407 (14):
AURKA, CD3D, CNKSR3, CRK, DNAJC28, HDDC2, KLF17, LY6G5B, PLIN5, RNF2, SEPHS1, SLC35F5, SUMO1, TMEM33

Weak evidence from PAR-CLIP, PMID 22012620 (9):
MRPS16, UGDH, GABRB3, DNAAF3, IL17REL, PLEKHO1, PLBD2, SLC35D4, NAGK

Weak evidence from PAR-CLIP, PMID 22100165 (1):
- RBBP5 (RB binding protein 5, histone lysine methyltransferase complex subunit)

Weak evidence from PAR-CLIP, PMID 23446348 (4):
EIF5, GUCD1, TNPO3, ZNF264

Weak evidence from PAR-CLIP, PMID 23592263 (13):
- CLN8 (CLN8 transmembrane ER and ERGIC protein)
- CRTAP (cartilage associated protein)
- HNRNPA1 (heterogeneous nuclear ribonucleoprotein A1)
- TRIB3 (tribbles pseudokinase 3)
- YRDC (yrdC N6-threonylcarbamoyltransferase domain containing)
- MT1E (metallothionein 1E)
- PHAX (phosphorylated adaptor for RNA export)
- UGCG (UDP-glucose ceramide glucosyltransferase)
- TAOK1 (TAO kinase 1)
- BCL2L11 (BCL2 like 11)
- MARCKSL1 (MARCKS like 1)
- AMOTL2 (angiomotin like 2)
- GBA2 (glucosylceramidase beta 2)

Weak evidence from PAR-CLIP, PMID 24398324 (3):
- POGZ (pogo transposable element derived with ZNF domain)
- NCOA5 (nuclear receptor coactivator 5)
- NHS (NHS actin remodeling regulator)

Weak evidence from PAR-CLIP, PMID 26701625 (5):
- ZNF516 (zinc finger protein 516)
- COL18A1 (collagen type XVIII alpha 1 chain)
- C8orf58 (chromosome 8 open reading frame 58)
- DBNDD1 (dysbindin domain containing 1)
- CAPN15 (calpain 15)

Weak evidence from PAR-CLIP, PMID 27292025 (8):
ALOX5AP, DCP1A, DFFA, EEF2K, FLCN, MIMS2, TBC1D14, ZNF106
